Paraquat (part 5 of 8)
Rattus norvegicus, Comparative Toxicogenomics Database, MeSH D010269

- allyl sulfide inhibits the reaction [Paraquat results in increased expression of TNF mRNA] (PMID 25891457)
- Ambroxol affects the reaction [Paraquat results in increased expression of TNF mRNA] (PMID 21921364)
- baicalin inhibits the reaction [Paraquat results in increased expression of TNF protein] (PMID 16824337)
- Dexamethasone inhibits the reaction [Paraquat results in increased expression of TNF mRNA] (PMID 25891457)
- Edaravone inhibits the reaction [Paraquat results in increased expression of TNF protein] (PMID 21040696)
- embelin inhibits the reaction [Paraquat results in increased expression of TNF protein] (PMID 32020686)
- fasudil inhibits the reaction [Paraquat results in increased expression of TNF protein] (PMID 30088170)
- ginkgolide C inhibits the reaction [Paraquat results in increased expression of TNF protein] (PMID 35707280)
- [Mifepristone co-treated with Paraquat] results in increased expression of TNF protein (PMID 24812154)
- Oxygen inhibits the reaction [Paraquat results in increased expression of TNF mRNA] (PMID 26722498)
- [Paraquat co-treated with Maneb] results in increased expression of TNF mRNA (PMID 23159886)
- Paraquat promotes the reaction [Zinc results in increased expression of TNF protein] (PMID 32060784)
- Paraquat results in increased expression of and results in increased secretion of TNF protein (PMID 28474156)
- [pirfenidone co-treated with Prednisolone] inhibits the reaction [Paraquat results in increased expression of TNF mRNA] (PMID 28921394)
- pirfenidone inhibits the reaction [Paraquat results in increased expression of TNF mRNA] (PMID 28696894, 28921394)
- Prednisolone inhibits the reaction [Paraquat results in increased expression of TNF mRNA] (PMID 28921394)
- pyrazolanthrone inhibits the reaction [Paraquat results in increased expression of and results in increased secretion of TNF protein] (PMID 28474156)
- pyrazolanthrone inhibits the reaction [Paraquat results in increased expression of TNF mRNA] (PMID 28474156)
- Silymarin inhibits the reaction [[Paraquat co-treated with Maneb] results in increased expression of TNF mRNA] (PMID 23159886)
- Silymarin inhibits the reaction [Paraquat results in increased expression of TNF mRNA] (PMID 23159886)
- Thalidomide inhibits the reaction [Paraquat results in increased expression of TNF mRNA] (PMID 26221080)
- Thalidomide inhibits the reaction [Paraquat results in increased expression of TNF protein] (PMID 26221080, 33015978)
- Thioctic Acid affects the reaction [Paraquat affects the expression of TNF protein] (PMID 25215149)
- Xuebijing inhibits the reaction [Paraquat results in increased expression of TNF mRNA] (PMID 28123623)
- Zinc promotes the reaction [Paraquat results in increased expression of TNF protein] (PMID 32060784)
- [7-nitroindazole results in decreased chemical synthesis of Nitric Oxide] inhibits the reaction [Paraquat results in increased phosphorylation of TP53 protein] (PMID 20478973)
- Sodium Salicylate inhibits the reaction [Paraquat results in increased expression of TP53 protein] (PMID 17561093)
- [Paraquat results in increased expression of Hydrogen Peroxide] which results in increased activity of TRPM2 protein (PMID 35339517)
- TXNRD2 mutant form results in increased susceptibility to Paraquat (PMID 23226354)
- Cycloheximide inhibits the reaction [Paraquat results in increased expression of UGT1A6 mRNA] (PMID 22846377)
- Melatonin inhibits the reaction [Paraquat results in increased expression of UGT1A6 mRNA] (PMID 22846377)
- Paraquat promotes the reaction [UGT1A6 protein results in increased glucuronidation of 1-naphthol] (PMID 19023562)
- ULK1 protein affects the susceptibility to Paraquat (PMID 27324791)
- ginkgolide C inhibits the reaction [Paraquat results in increased expression of VCAM1 protein] (PMID 35707280)
- Febuxostat inhibits the reaction [Paraquat results in increased expression of VEGFA protein] (PMID 30726711)
- Anthocyanins inhibits the reaction [Paraquat results in increased expression of VIM mRNA] (PMID 30403199)
- Anthocyanins inhibits the reaction [Paraquat results in increased expression of VIM protein] (PMID 30403199)
- Sirolimus inhibits the reaction [Paraquat results in increased expression of VIM mRNA] (PMID 28624451)
- Sirolimus inhibits the reaction [Paraquat results in increased expression of VIM protein] (PMID 28624451)
- sulforaphane inhibits the reaction [Paraquat results in increased expression of VIM protein] (PMID 28624451)
- [Paraquat co-treated with Maneb] results in decreased expression of WNT1 mRNA (PMID 29152652)
- [Paraquat co-treated with Maneb] results in decreased expression of WNT1 protein (PMID 29152652)
- [Paraquat co-treated with Maneb] results in increased expression of WNT5A mRNA (PMID 29152652)
- [Paraquat co-treated with Maneb] results in increased expression of WNT5A protein (PMID 29152652)
- Minocycline inhibits the reaction [Paraquat results in increased expression of XBP1 protein] (PMID 22245251)

Effects on cell and tissue processes:
- Docosahexaenoic Acids inhibits the reaction [Paraquat results in increased 4-hydroxyproline metabolic process], in Lung (PMID 23590892)
- [Paraquat affects 4-hydroxyproline metabolic process] which results in increased abundance of Hydroxyproline, in Lung (PMID 26860689)
- Paraquat results in increased 4-hydroxyproline metabolic process, in Lung (PMID 23590892)
- pyrrolidine dithiocarbamic acid inhibits the reaction [[Paraquat affects 4-hydroxyproline metabolic process] which results in increased abundance of Hydroxyproline], in Lung (PMID 26860689)
- Paraquat affects acetylcholine biosynthetic process, in Hippocampus, Neurons, Cells, Cultured (PMID 28916328)
- Paraquat affects action potential initiation, in Embryo, Mammalian, Hippocampus, Neurons, Cells, Cultured (PMID 31467635)
- BDNF protein inhibits the reaction [Paraquat results in increased activation of cysteine-type endopeptidase activity], in Hippocampus, Neurons, Cells, Cultured (PMID 32738378)
- Estradiol inhibits the reaction [Paraquat results in increased activation of cysteine-type endopeptidase activity], in Hippocampus, Neurons, Cells, Cultured (PMID 32738378)
- MF63 compound inhibits the reaction [Paraquat results in increased activation of cysteine-type endopeptidase activity], in Hippocampus, Neurons, Cells, Cultured (PMID 32738378)
- Paraquat results in increased activation of cysteine-type endopeptidase activity, in Hippocampus, Neurons, Cells, Cultured (PMID 32738378)
- Paraquat results in increased activation of immune response, in Serum (PMID 24818613)
- [Paraquat results in increased activation of immune response] which results in increased abundance of Neopterin, in Serum (PMID 24818613)
- Paraquat affects amino acid metabolic process, in Corpus Striatum (PMID 32060784)
- [Paraquat affects amino acid metabolic process] which results in decreased abundance of 3,4-Dihydroxyphenylacetic Acid, in Corpus Striatum (PMID 32060784)
- Paraquat promotes the reaction [[Zinc affects amino acid metabolic process] which results in decreased abundance of 3,4-Dihydroxyphenylacetic Acid], in Corpus Striatum (PMID 32060784)
- Zinc promotes the reaction [[Paraquat affects amino acid metabolic process] which results in decreased abundance of 3,4-Dihydroxyphenylacetic Acid], in Corpus Striatum (PMID 32060784)
- [Paraquat results in increased expression of BACE1 protein] which results in increased amyloid-beta complex, in Neurons (PMID 36394833)
- naringenin inhibits the reaction [Paraquat results in increased apoptotic chromosome condensation], in Corpus Striatum (PMID 34655599)
- [Paraquat co-treated with Maneb] results in increased apoptotic chromosome condensation, in Hippocampus, Neurons (PMID 33368748)
- Paraquat results in increased apoptotic chromosome condensation, in Corpus Striatum (PMID 34655599)
- Taurine inhibits the reaction [[Paraquat co-treated with Maneb] results in increased apoptotic chromosome condensation], in Hippocampus, Neurons (PMID 33368748)
- MAPK14 protein affects the reaction [Paraquat results in increased apoptotic process], in PC12 Cells (PMID 17324951)
- MIR136 promotes the reaction [Paraquat results in increased apoptotic process], in PC12 Cells (PMID 35236239)
- [Paraquat co-treated with Maneb] results in increased apoptotic process, in Mesencephalon, Cells, Cultured (PMID 23985028)
- Paraquat results in increased apoptotic process, in PC12 Cells (PMID 17324951, 26887261, 35236239)
- Paraquat results in increased apoptotic process, in Cells, Cultured, Hepatocytes (PMID 16310883)
- Paraquat results in increased apoptotic process, in Myocardium (PMID 30112919)
- Resveratrol inhibits the reaction [MIR136 promotes the reaction [Paraquat results in increased apoptotic process]], in PC12 Cells (PMID 35236239)
- Resveratrol inhibits the reaction [Paraquat results in increased apoptotic process], in PC12 Cells (PMID 35236239)
- tanshinone II A sodium sulfonate inhibits the reaction [Paraquat results in increased apoptotic process], in Myocardium (PMID 30112919)
- naringenin inhibits the reaction [Paraquat results in increased astrocyte activation], in Corpus Striatum (PMID 34655599)
- [Paraquat results in increased abundance of Reactive Oxygen Species] which results in increased astrocyte activation, in Astrocytes, Cells, Cultured (PMID 24376630)
- Paraquat results in increased astrocyte activation, in Corpus Striatum (PMID 34655599)
- SB 203580 inhibits the reaction [[Paraquat results in increased abundance of Reactive Oxygen Species] which results in increased astrocyte activation], in Astrocytes, Cells, Cultured (PMID 24376630)
- [Paraquat co-treated with Maneb] affects behavioral fear response (PMID 33368748)
- Taurine inhibits the reaction [[Paraquat co-treated with Maneb] affects behavioral fear response] (PMID 33368748)
- Dizocilpine Maleate inhibits the reaction [[Paraquat affects calcium ion import] which results in increased import of Calcium], in Hippocampus (PMID 34048864)
- Paraquat affects calcium ion import, in Hippocampus (PMID 34048864)
- [Paraquat affects calcium ion import] which results in increased import of Calcium, in Hippocampus (PMID 34048864)
- SB 216763 inhibits the reaction [[Paraquat affects calcium ion import] which results in increased import of Calcium], in Hippocampus (PMID 34048864)
- [Paraquat co-treated with Maneb] affects cAMP metabolic process, in Serum (PMID 27460631, 33368748)
- [Paraquat co-treated with Maneb] affects cAMP metabolic process, in Hippocampus (PMID 27460631, 33368748)
- [[Paraquat co-treated with Maneb] affects cAMP metabolic process] which results in decreased abundance of Cyclic AMP, in Serum (PMID 27460631, 33368748)
- [[Paraquat co-treated with Maneb] affects cAMP metabolic process] which results in decreased abundance of Cyclic AMP, in Hippocampus (PMID 27460631, 33368748)
- Taurine inhibits the reaction [[[Paraquat co-treated with Maneb] affects cAMP metabolic process] which results in decreased abundance of Cyclic AMP], in Serum (PMID 33368748)
- Taurine inhibits the reaction [[[Paraquat co-treated with Maneb] affects cAMP metabolic process] which results in decreased abundance of Cyclic AMP], in Hippocampus (PMID 33368748)
- Paraquat affects carboxylic acid metabolic process, in Corpus Striatum (PMID 32060784)
- [Paraquat affects carboxylic acid metabolic process] which results in decreased abundance of Homovanillic Acid, in Corpus Striatum (PMID 32060784)
- Paraquat promotes the reaction [[Zinc affects carboxylic acid metabolic process] which results in decreased abundance of Homovanillic Acid], in Corpus Striatum (PMID 32060784)
- Zinc promotes the reaction [[Paraquat affects carboxylic acid metabolic process] which results in decreased abundance of Homovanillic Acid], in Corpus Striatum (PMID 32060784)
- Acetylcysteine inhibits the reaction [Paraquat results in increased cell death], in Hippocampus, Neurons, Cells, Cultured (PMID 31715309)
- AEOL 10150 inhibits the reaction [TXNRD2 mutant form promotes the reaction [Paraquat results in increased cell death]], in Dopaminergic Neurons, Cell Line (PMID 23226354)
- AICA ribonucleotide promotes the reaction [Paraquat results in increased cell death], in Dopaminergic Neurons, Cell Line, Transformed (PMID 27324791)
- APP protein affects the reaction [Paraquat results in increased cell death], in Hippocampus, Neurons, Cells, Cultured (PMID 31715309)
- Ascorbic Acid inhibits the reaction [Paraquat results in increased cell death], in PC12 Cells (PMID 24743698)
- Ascorbic Acid inhibits the reaction [Paraquat results in increased cell death], in Dopaminergic Neurons, Cell Line, Transformed (PMID 27324791)
- Atorvastatin inhibits the reaction [Paraquat results in increased cell death], in Pulmonary Alveoli, Macrophages, Cells, Cultured (PMID 27883937)
- Atropine affects the reaction [Paraquat results in increased cell death], in Hippocampus, Neurons, Cells, Cultured (PMID 28916328)
- Auranofin promotes the reaction [Paraquat results in increased cell death], in Mesencephalon, Cells, Cultured (PMID 23226354)
- Auranofin promotes the reaction [Paraquat results in increased cell death], in Dopaminergic Neurons, Cell Line (PMID 23226354)
- Deferoxamine inhibits the reaction [[Paraquat co-treated with Carmustine] results in increased cell death], in Hepatocytes, Cells, Cultured (PMID 3487318)
- Deoxyglucose inhibits the reaction [Paraquat results in increased cell death], in Dopaminergic Neurons, Cell Line, Transformed (PMID 27324791)
- Dizocilpine Maleate affects the reaction [Paraquat results in increased cell death], in Hippocampus, Neurons, Cells, Cultured (PMID 28916328)
- Elacridar promotes the reaction [Paraquat results in increased cell death], in Brain, Endothelial Cells, Cell Line (PMID 24105845)
- Estradiol inhibits the reaction [Paraquat results in increased cell death], in Hippocampus, Neurons, Cells, Cultured (PMID 31715309)
- Galactose promotes the reaction [Glucose deficiency inhibits the reaction [Paraquat results in increased cell death]], in Dopaminergic Neurons, Cell Line, Transformed (PMID 27324791)
- Glucose deficiency inhibits the reaction [Paraquat results in increased cell death], in Dopaminergic Neurons, Cell Line, Transformed (PMID 27324791)
- Hemicholinium 3 inhibits the reaction [Paraquat results in increased cell death], in Brain, Endothelial Cells, Cell Line (PMID 24105845)
- MAPT protein affects the reaction [Paraquat results in increased cell death], in Hippocampus, Neurons, Cells, Cultured (PMID 31715309)
- N-(2-(2-methoxy-6H-dipyrido(2,3-a-3,2-e)pyrrolizin-11-yl)ethyl)-2-furamide inhibits the reaction [Paraquat results in increased cell death], in Pulmonary Alveoli, Alveolar Epithelial Cells, Cells, Cultured (PMID 22289031)
- N,N'-diphenyl-4-phenylenediamine inhibits the reaction [[Paraquat co-treated with Carmustine] results in increased cell death], in Hepatocytes, Cells, Cultured (PMID 3487318)
- [Paraquat co-treated with Carmustine] results in increased cell death, in Hepatocytes, Cells, Cultured (PMID 3487318)
- Paraquat promotes the reaction [Auranofin results in increased cell death], in Mesencephalon, Cells, Cultured (PMID 23226354)
- Paraquat promotes the reaction [Auranofin results in increased cell death], in Dopaminergic Neurons, Cell Line (PMID 23226354)
- [Paraquat promotes the reaction [TH protein results in increased chemical synthesis of Dopamine]] which results in increased cell death, in PC12 Cells (PMID 24743698)
- [Paraquat results in increased abundance of Dopamine] which results in increased cell death, in PC12 Cells (PMID 24743698)
- Paraquat results in increased cell death, in PC12 Cells (PMID 24743698)
- Paraquat results in increased cell death, in Mesencephalon, Neurons, Fetus (PMID 24743698)
- Paraquat results in increased cell death, in Mesencephalon, Cells, Cultured (PMID 23226354)
- Paraquat results in increased cell death, in Dopaminergic Neurons, Cell Line (PMID 23226354)
- Paraquat results in increased cell death, in Pulmonary Alveoli, Macrophages, Cells, Cultured (PMID 27883937)
- Paraquat results in increased cell death, in Dopaminergic Neurons, Cell Line, Transformed (PMID 27324791)
- Paraquat results in increased cell death, in Pulmonary Alveoli, Alveolar Epithelial Cells, Cells, Cultured (PMID 22289031)
- Paraquat results in increased cell death, in Hippocampus, Neurons, Cells, Cultured (PMID 28916328, 31715309)
- Paraquat results in increased cell death, in Brain, Endothelial Cells, Cell Line (PMID 24105845)
- Paraquat results in increased cell death, in Mesencephalon, Cell Line, Transformed (PMID 7708768)
- Paraquat results in increased cell death, in Hair Cells, Auditory, Inner (PMID 33900547)
- Paraquat results in increased cell death, in Hair Cells, Auditory, Outer (PMID 33900547)
- Phlorhizin affects the reaction [Paraquat results in increased cell death], in Dopaminergic Neurons, Cell Line, Transformed (PMID 27324791)
- PRKAA1 protein affects the reaction [Paraquat results in increased cell death], in Dopaminergic Neurons, Cell Line, Transformed (PMID 27324791)
- Reserpine promotes the reaction [Paraquat results in increased cell death], in PC12 Cells (PMID 24743698)
- SOD1 protein inhibits the reaction [Paraquat results in increased cell death], in Mesencephalon, Cell Line, Transformed (PMID 7708768)
- STF-31 inhibits the reaction [Paraquat results in increased cell death], in Dopaminergic Neurons, Cell Line, Transformed (PMID 27324791)
- TH protein inhibits the reaction [Paraquat results in increased cell death], in PC12 Cells (PMID 24743698)
- TH protein inhibits the reaction [Paraquat results in increased cell death], in Mesencephalon, Neurons, Fetus (PMID 24743698)
- TXNRD2 mutant form promotes the reaction [Paraquat results in increased cell death], in Dopaminergic Neurons, Cell Line (PMID 23226354)
- [TXNRD2 mutant form results in increased susceptibility to Paraquat] which results in increased cell death, in Dopaminergic Neurons, Cell Line (PMID 23226354)
- Paraquat results in increased cell migration, in Lung, Cell Line (PMID 30317802)
- Acetylcysteine inhibits the reaction [[Maneb co-treated with Paraquat] results in decreased cell population proliferation], in Embryo, Mammalian, Neural Stem Cells, Cells, Cultured (PMID 29859004)
- Acetylcysteine inhibits the reaction [Paraquat results in decreased cell population proliferation], in Embryo, Mammalian, Neural Stem Cells, Cells, Cultured (PMID 29859004)
- [Maneb co-treated with Paraquat] results in decreased cell population proliferation, in Embryo, Mammalian, Neural Stem Cells, Cells, Cultured (PMID 29859004)
- naringenin inhibits the reaction [Paraquat results in increased cell population proliferation], in Corpus Striatum, Astrocytes (PMID 34655599)
- Paraquat results in decreased cell population proliferation, in PC12 Cells (PMID 26887261)
- Paraquat results in decreased cell population proliferation, in Embryo, Mammalian, Neural Stem Cells, Cells, Cultured (PMID 29859004)
- Paraquat results in increased cell population proliferation, in Lung, Fibroblasts, Cells, Cultured (PMID 30036685)
- Paraquat results in increased cell population proliferation, in Corpus Striatum, Astrocytes (PMID 34655599)
- Paraquat results in increased cell population proliferation, in Lung, Epithelium (PMID 24818613)
- TRAM 34 inhibits the reaction [Paraquat results in increased cell population proliferation], in Lung, Fibroblasts, Cells, Cultured (PMID 30036685)
- Febuxostat inhibits the reaction [Paraquat results in decreased cell redox homeostasis], in Lung (PMID 30726711)
- Febuxostat inhibits the reaction [[Paraquat results in decreased cell redox homeostasis] which results in decreased abundance of Antioxidants], in Lung (PMID 30726711)
- ginkgolide C inhibits the reaction [Paraquat results in decreased cell redox homeostasis], in Blood (PMID 35707280)
- Paraquat results in decreased cell redox homeostasis, in Lung (PMID 30726711)
- Paraquat results in decreased cell redox homeostasis, in Blood (PMID 35707280)
- [Paraquat results in decreased cell redox homeostasis] which results in decreased abundance of Antioxidants, in Lung (PMID 30726711)
- Acetylcysteine inhibits the reaction [Paraquat results in decreased cellular metabolic process], in Hippocampus, Neurons, Cells, Cultured (PMID 31715309)
- APP protein affects the reaction [Paraquat results in decreased cellular metabolic process], in Hippocampus, Neurons, Cells, Cultured (PMID 31715309)
- BDNF protein inhibits the reaction [Paraquat results in decreased cellular metabolic process], in Hippocampus, Neurons, Cells, Cultured (PMID 32738378)
- Estradiol inhibits the reaction [Paraquat results in decreased cellular metabolic process], in Hippocampus, Neurons, Cells, Cultured (PMID 31715309, 32738378)
- GADD45B protein affects the reaction [Paraquat results in decreased cellular metabolic process], in Retina, Neural Stem Cells, Cell Line, Transformed (PMID 23329662)
- LY2109761 promotes the reaction [Paraquat results in decreased cellular metabolic process], in Alveolar Epithelial Cells, Cell Line (PMID 33000210)
- MAPT protein affects the reaction [Paraquat results in decreased cellular metabolic process], in Hippocampus, Neurons, Cells, Cultured (PMID 31715309)
- MF63 compound inhibits the reaction [Paraquat results in decreased cellular metabolic process], in Hippocampus, Neurons, Cells, Cultured (PMID 32738378)
- MIR136 promotes the reaction [Paraquat results in decreased cellular metabolic process], in PC12 Cells (PMID 35236239)
- Paraquat results in decreased cellular metabolic process, in Hippocampus, Neurons, Cells, Cultured (PMID 31715309, 32738378)
- Paraquat results in decreased cellular metabolic process, in Lung, Cell Line (PMID 30317802)
- Paraquat results in decreased cellular metabolic process, in Alveolar Epithelial Cells, Cell Line (PMID 33000210)
- Paraquat results in decreased cellular metabolic process, in Hepatocytes, Mitochondria (PMID 32064027)
- Paraquat results in decreased cellular metabolic process, in Retina, Neural Stem Cells, Cell Line, Transformed (PMID 23329662)
- Paraquat results in decreased cellular metabolic process, in Hippocampus (PMID 34048864)
- Paraquat results in decreased cellular metabolic process, in PC12 Cells (PMID 35236239)
- Resveratrol inhibits the reaction [MIR136 promotes the reaction [Paraquat results in decreased cellular metabolic process]], in PC12 Cells (PMID 35236239)
- Tacrolimus inhibits the reaction [Paraquat results in decreased cellular metabolic process], in Alveolar Epithelial Cells, Cell Line (PMID 33000210)
- TGFB1 protein inhibits the reaction [Paraquat results in decreased cellular metabolic process], in Retina, Neural Stem Cells, Cell Line, Transformed (PMID 23329662)
- fasudil inhibits the reaction [[Paraquat results in increased cellular response to DNA damage stimulus] which results in increased abundance of 8-Hydroxy-2'-Deoxyguanosine], in Lung (PMID 30088170)
- Paraquat results in increased cellular response to DNA damage stimulus, in Lung, Mitochondria (PMID 27993944)
- Paraquat results in increased cellular response to DNA damage stimulus, in Lung (PMID 30088170)
- [Paraquat results in increased cellular response to DNA damage stimulus] which results in increased abundance of 8-Hydroxy-2'-Deoxyguanosine, in Lung (PMID 30088170)
- Paraquat results in increased collagen biosynthetic process, in Lung (PMID 28624451, 30036685)
- Paraquat results in increased collagen biosynthetic process, in Lung, Fibroblasts, Cells, Cultured (PMID 30036685)
- pirfenidone promotes the reaction [Prednisolone inhibits the reaction [Paraquat results in increased collagen biosynthetic process]], in Pulmonary Alveoli (PMID 28921394)
- pirfenidone promotes the reaction [Prednisolone inhibits the reaction [Paraquat results in increased collagen biosynthetic process]], in Bronchioles (PMID 28921394)
- Prednisolone promotes the reaction [pirfenidone inhibits the reaction [Paraquat results in increased collagen biosynthetic process]], in Pulmonary Alveoli (PMID 28921394)
- Prednisolone promotes the reaction [pirfenidone inhibits the reaction [Paraquat results in increased collagen biosynthetic process]], in Bronchioles (PMID 28921394)
- Sirolimus inhibits the reaction [Paraquat results in increased collagen biosynthetic process], in Lung (PMID 28624451)
- TRAM 34 inhibits the reaction [Paraquat results in increased collagen biosynthetic process], in Lung, Fibroblasts, Cells, Cultured (PMID 30036685)
- Methylprednisolone inhibits the reaction [[Paraquat results in increased collagen fibril organization] which results in increased abundance of Hydroxyproline], in Lung (PMID 28116923)
- Paraquat affects collagen fibril organization, in Lung (PMID 28696894)
- [Paraquat affects collagen fibril organization] which results in increased abundance of Hydroxyproline, in Lung (PMID 28696894)
- Paraquat results in increased collagen fibril organization, in Pulmonary Alveoli (PMID 28921394)
- Paraquat results in increased collagen fibril organization, in Bronchioles (PMID 28921394)
- Paraquat results in increased collagen fibril organization, in Lung (PMID 28116923)
- [Paraquat results in increased collagen fibril organization] which results in increased abundance of Hydroxyproline, in Lung (PMID 28116923)
- pirfenidone inhibits the reaction [[Paraquat affects collagen fibril organization] which results in increased abundance of Hydroxyproline], in Lung (PMID 28696894)
- pirfenidone inhibits the reaction [Paraquat results in increased collagen fibril organization], in Pulmonary Alveoli (PMID 28921394)
- pirfenidone inhibits the reaction [Paraquat results in increased collagen fibril organization], in Bronchioles (PMID 28921394)
- Prednisolone inhibits the reaction [Paraquat results in increased collagen fibril organization], in Pulmonary Alveoli (PMID 28921394)
- Prednisolone inhibits the reaction [Paraquat results in increased collagen fibril organization], in Bronchioles (PMID 28921394)
- Gallic Acid inhibits the reaction [Paraquat affects creatinine metabolic process], in Blood, Serum (PMID 32734364)
- Paraquat affects creatinine metabolic process, in Blood, Serum (PMID 32734364)
- Aspirin inhibits the reaction [Paraquat results in decreased cytochrome-c oxidase activity], in Lung, Mitochondria (PMID 31348582)
- Paraquat results in decreased cytochrome-c oxidase activity, in Lung, Mitochondria (PMID 31348582)
- Hydrogen Sulfide inhibits the reaction [Paraquat results in increased detection of oxidative stress], in Liver (PMID 32064027)
- MIR136 promotes the reaction [[Paraquat results in increased detection of oxidative stress] which results in increased abundance of Malondialdehyde], in PC12 Cells (PMID 35236239)
